bisbenzimide ethoxide trihydrochloride
organism not stated, Comparative Toxicogenomics Database, MeSH C017807

Interactions in context:
- 9-((2-phosphonylmethoxy)ethyl)guanine analog inhibits the reaction [ABCB1 protein results in increased transport of bisbenzimide ethoxide trihydrochloride] (PMID 23856525)
- ABCB1 protein results in increased export of bisbenzimide ethoxide trihydrochloride (PMID 34780725)
- dabrafenib inhibits the reaction [ABCB1 protein results in increased export of bisbenzimide ethoxide trihydrochloride] (PMID 34780725)
- 9-((2-phosphonylmethoxy)ethyl)guanine analog inhibits the reaction [ABCG2 protein results in increased transport of bisbenzimide ethoxide trihydrochloride] (PMID 23856525)
- ABCG2 protein results in increased export of bisbenzimide ethoxide trihydrochloride (PMID 34780725)
- ABCG2 protein results in increased transport of bisbenzimide ethoxide trihydrochloride (PMID 23856525)
- dabrafenib inhibits the reaction [ABCG2 protein results in increased export of bisbenzimide ethoxide trihydrochloride] (PMID 34780725)
- zosuquidar trihydrochloride inhibits the reaction [ABCG2 protein results in increased transport of bisbenzimide ethoxide trihydrochloride] (PMID 23856525)
